Protein complexes predicted from mass spectrometry experiments, hu.MAP 3.0, confidence level 1 of 6 (1 is the highest)
Organism: Homo sapiens
Each line gives the genes, then the name.

PDGFRB, FOXK1 -> Complex 05000.1
IFI35, WDR81 -> Complex 05001.1
RAMP1, CALCRL -> Complex 05002.1
TNFRSF13B, FIZ1 -> Complex 05003.1
LIPH, DNAJC12 -> Complex 05004.1
SCGB1D1, CCDC148, MUCL1 -> Complex 05005.1
TEX9, CCDC112 -> Complex 05006.1
RBPJ, MAML1 -> Complex 05007.1
NR2C1, JAZF1 -> Complex 05008.1
CD53, LRTM2, ALG14 -> Complex 05009.1
FDPS, PDSS2 -> Complex 05010.1
AP4M1, CLEC4G, TEPSIN, AP4E1, AP4S1, AP4B1 -> Complex 05011.1
CCDC70, SLTM -> Complex 05012.1
LRP8, LRFN4, FJX1, ADGRA3, FAM20C, TMTC2, TMEM106A -> Complex 05013.1
KCNQ2, ACOT13 -> Complex 05014.1
NOL9, SENP3 -> Complex 05015.1
SEC14L4, SEC14L3 -> Complex 05016.1
VKORC1L1, SIGMAR1 -> Complex 05017.1
SLC18B1, TMPRSS11B, ADGRE2 -> Complex 05018.1
DR1, UTP11 -> Complex 05019.1
DNAJC6, GNAT1, LZTR1, IL36R, MYH13 -> Complex 05020.1
RNF123, PNPLA1, UBAC1 -> Complex 05021.1
GSTT1, MYLK2 -> Complex 05022.1
VAMP4, NSF, ATP7A -> Complex 05023.1
MCM3AP, WDFY3, TRPM6 -> Complex 05024.1
TNFRSF1B, DRG2, SP2, GEN1, CAMSAP1, NKD2, SECISBP2, ENKD1, ZFP64, FAIM -> Complex 05025.1
N4BP1, SMG6, HAO2 -> Complex 05026.1
MYOM2, C1QTNF7 -> Complex 05027.1
OR6N1, B3GALT5 -> Complex 05028.1
TRIM65, TANGO6 -> Complex 05029.1
RANBP2, Q99666 -> Complex 05030.1
TRIAP1, PRELID3B -> Complex 05031.1
GDPD3, NFAM1 -> Complex 05032.1
NHERF1, NDRG1, PGM2, VAT1, UBE2T, CDV3 -> Complex 05033.1
SCN9A, CRELD1 -> Complex 05034.1
PTPN9, MTM1 -> Complex 05035.1
CASK, DLG4, DLG1, MPP3, KIF26B, MPP7, PXDC1, PATJ, LIN7B, LIN7C -> Complex 05036.1
TP53I3, FAM149B1 -> Complex 05037.1
ZNF354A, ZNF189, RPL30, ZNF800, ZFP62, ZNF48, ZNF184 -> Complex 05038.1
UBA52, ZNRF4, DAGLA -> Complex 05039.1
